MIR4254 (Homo sapiens): relations recorded in Comparative Toxicogenomics Database

MIR4254 is affected by decabromodiphenyl ether [PMID 34166751].